Ischemic postconditioning for stroke treatment: current experimental advances and future directions
Ischemic postconditioning for stroke treatment: current experimental advances and future directions. Hansen Chen, et al. Cond Med. ;3(2):104-115. PMC8360401, F2

The diagram illustrates the major cellular and molecular signaling pathways activated by IPostC for neuroprotection. IPostC inhibits both the TLR2/4/NF-κB pathway and the GluK2/PSD-95/MLK3/MKK7/JNK3 signal complex to inhibit cell death, while promoting the PI3K/Akt pathway for neuronal survival. Toll-like receptor 2/4 (TLR2/4); interleukin-1 receptor-associated kinase 4 (IRAK4); nuclear factor kappa-light-chain-enhancer of activated B cells (NF-κB); NF-κB inhibitor α (IκB-α); protein kinase B (AKT); B-cell lymphoma 2 (Bcl-2); Bcl-2-associated death promoter (BAD); mammalian target of rapamycin (mTOR); ribosomal protein S6 kinase (S6K); eukaryotic initiation factor 4E-binding protein (4E-PB1); glutamatergic kainate receptor subunit 2 (Gluk2); postsynaptic density protein 95 (PSD95); mixed-lineage kinase 3 (MLK3); mitogen-activated protein kinase kinase 7 (MKK7); c-Jun N-terminal kinase 3 (JNK3).

Candidate Homo sapiens genes, from OCR of the figure and alias matching: TLR2, TLR4, IRAK4, BCL2, CTNNB1, IL1B, ICAM1, MTOR, BAD
Candidate Mus musculus genes, from OCR of the figure and alias matching: Tlr2, Tlr4, Irak4, Bcl2, Ctnnb1, Mtor, Bad
